Organism: Homo sapiens

Complexes listed under this subunit:
- CETN2 x2, [this subunit] x2 [KEGG-MEDICUS, PDB, hu.MAP2; PDB:2a4j, PDB:2ggm, PDB:2obh]

Subunit: XPC